# Guard cells, leaf

Organism: Brassica rapa
Source: GreenCells
Tissue: leaf

Published markers (18):
- LOC103873995 (dof zinc finger protein DOF5.7)
- LOC103866187 (GATA transcription factor 2)
- LOC103836275 (mitogen-activated protein kinase 8-like)
- LOC103837587 (dof zinc finger protein DOF5.7)
- LOC103836926 (cytochrome P450 86A2)
- LOC103866859 (GATA transcription factor 2)
- LOC103830739 (mitogen-activated protein kinase 15)
- LOC103846282 (transcription factor ICE1)
- LOC103855378 (homeobox-leucine zipper protein ATHB-16)
- LOC103827588 (mitogen-activated protein kinase 17)
- LOC103843799 (cytochrome P450 86A4)
- LOC103844662 (cytochrome P450 86A4)
- LOC103855307 (dof zinc finger protein DOF5.7-like)
- LOC103870983 (homeobox-leucine zipper protein HAT5)
- LOC103875273 (transcription factor ICE1)
- LOC103850065 (homeobox-leucine zipper protein HAT5)
- LOC103854299 (transcription factor ICE1)
- LOC103830264 (GATA transcription factor 4)
